XPO1
Type: protein
Organism: Homo sapiens
Identifier: O14980
Protein name: Exportin-1

Targets:
- XPO1 down-regulates SMAD4 by relocalization. PMID 11074002
- XPO1 down-regulates the activity of TP53 by relocalization. PMID 17891139